Organism: Arabidopsis thaliana
Source: AraCyc PMN 17

Reaction steps:
1. starch + n ATP + n H2O => a 6-phosphogluco-amylopectin + n AMP + n phosphate (EC 2.7.9.4)
   enzyme: starch, water dikinase, encoded by GWD (AT1G10760); evidence: PMID 19325165, 18419779, 11487701. Note: GWD (glucan, water dikinase) is a monomeric protein found in the plastid that plays a crucial role in starch degradation [PMID 19325165]. By phosphorylating the hydroxyl group on the C6 carbon of glucosyl residues in starch, GWD appears to cause structural changes in starch that put it in a transition state where the phosphoglucan chains become less ordered, though they are still insoluble [PMID 19325165]. These glucans can then served as good substrates for the downstream enzyme PWD that promotes solubilization of the starch [PMID 15618411, 18419779, 19325165]. In in vitro experiments, GWD shows a preference for the model substrate crystalline maltodextrin, and has a specific activty of 56.3 +/- 4 nmol phosphate incorporated mg^-1 protein min^-1 with it. Crystalline maltodextrin adopts a B-type allomorph, also found in the starch of Arabidopsis leaves, potato leaves, and potato tubers, and starch in these tissues can be acted on by GWD, but the level of activity is significantly reduced. The next highest level of activity, measured for Arabidopsis leaves that lack functional GWD, is only 11.2 +/- 1.4 nmol phosphate incorporated mg^-1 protein min-1[PMID 18419779]. Within glucan chains, this enzymes seems to prefer phosphorylating the hydroxyl group on the C6 carbon of glucose [PMID 11487701, 16914145]. Analysis of the products formed by incubation of GWD with crystalline maltodextrin indicate it can form mono-, di-, and triphosphate glucan chains with degrees of polymerization ranging from 10-37 residues [PMID 18419779]. GWD activity in vivo is expected to be high during the night when transitory starch reserves created during photosynthesis in the leaf are broken down to form usable sugars, such as sucrose. Consistent with this model, there is evidence that GWD mRNA levels peak at the end of the light period, however, there is no evidence that the GWD protein levels change throughout the day [PMID 11487701]. The biological activity of this enzyme in vivo is supported by the phenotype of the sex1 GWD mutants that have reduced levels of glucose-6-phosphate in their starch. The elevated level of overall starch in these mutants highlights the importance of GWD for starch degradation [PMID 11487701].
2. a 6-phosphogluco-amylopectin + n ATP + n H2O => a 6-phosphogluco-3-phosphogluco-amylopectin + n AMP + n phosphate (EC 2.7.9.5)
   enzyme: 6-phosphoglucan starch, water dikinase, encoded by PWD (AT5G26570); evidence: PMID 19325165, 18419779, 15618411, 15686522, 11487701. Note: PWD (phosphoglucan, water dikinase) is a plastidial enzyme that plays a crucial role in starch degradation [PMID 19325165]. By phosphorylating the hydroxyl group on the C3 carbon of glucosyl residues in 6-phosphogluco-starch, PWD appears to promote starch solubilization [PMID 19325165]. In in vitro experiments, PWD only acts on the model substrate crystalline maltodextrin after this glucan has been pre-phosphorylated by GWD. For this presumed slightly disorderd crystalline poly-6-phosphogluco maltodextrin substrate, PWD has a specific activty of 2 nmol phosphate incorporated mg^-1 protein min^-1. Crystalline maltodextrin adopts a B-type allomorph, also found in the starch of Arabidopsis leaves, potato leaves, potato tubers, and amylose extender maize kernals and it is presumed that PWD will act on these starches after they have been acted on by a glucan, water dikinase like GWD [PMID 19325165, 18419779]. Within glucan chains, this enzymes seems to prefer phosphorylating the hydroxyl group on the C3 carbon of glucose [PMID 16914145, 15618411, 15686522]. PWD mRNA is expressed throughout the plant. PWD activity in vivo is expected to be high during the night when transitory starch reserves created during photosynthesis in the leaf are broken down to form usable sugars, such as sucrose. Consistent with this model, there is evidence that both PWD and GWD mRNA levels peak at the end of the light period, however, there is no evidence that the GWD protein levels change throughout the day [PMID 11487701] and it is not clear whether PWD protein levels fluctuate diurnally. The biological activity of this enzyme in vivo is supported by the phenotype of plants with downregulated PWD activity that have an overall elevation in the level of starch, but a reduced level of glucose-3-phosphate in their starch [PMID 15686522, 15618411].
3. a 6-phosphogluco-3-phosphogluco-amylopectin + n H2O => an exposed unphosphorylated, unbranched malto-oligosaccharide tail on amylopectin + n phosphate (EC 3.1.3)
   enzyme: enzyme, encoded by AT3G52526, AT3G01510
   enzyme: 6-phosophogluco-3-phosphogluco-starch phosphatase, encoded by SEX4 (AT3G52180); evidence: PMID 20679247, 18419779, 20018599, 19141707. Note: SEX4 is a Laforin-like dual-specific phosphatase that acts on phosphorylated maltodextrin strands as well as phosphorylated starch granules in vitro[PMID 20018599, 19141707]. Studies have shown that in chloroplasts, the sequential action of the glucan, water dikinase (GWD) and phosphoglucan, water dikinase (PWD) enzymes lead to the phosphorylation of amylopectin on the C6 and C3 residues of glucose [PMID 18419779]. SEX4 can remove phosphate groups from both of these residues [PMID 20018599]. sex4 mutants have elevated starch levels and accumulate significant amounts of soluble phosphorylated intermediates of starch breakdown [PMID 19141707].
4. a 6-phosphogluco-amylopectin + n H2O => an exposed unphosphorylated, unbranched malto-oligosaccharide tail on amylopectin + n phosphate (EC 3.1.3)
   enzyme: enzyme, encoded by AT3G52526, AT3G01510
   enzyme: 6-phosophogluco-starch phosphatase, encoded by SEX4 (AT3G52180); evidence: PMID 20679247, 18419779, 20018599, 19141707. Note: SEX4 is a Laforin-like dual-specific phosphatase that acts on phosphorylated maltodextrin strands as well as phosphorylated starch granules in vitro[PMID 20018599, 19141707]. Studies have shown that in chloroplasts, the sequential action of the glucan, water dikinase (GWD) and phosphoglucan, water dikinase (PWD) enzymes lead to the phosphorylation of amylopectin on the C6 and C3 residues of glucose [PMID 18419779]. SEX4 can remove phosphate groups from both of these residues [PMID 20018599]. sex4 mutants have elevated starch levels and accumulate significant amounts of soluble phosphorylated intermediates of starch breakdown [PMID 19141707].
   follows step 1
5. an exposed unphosphorylated, unbranched malto-oligosaccharide tail on amylopectin + n H2O => maltose + an exposed unphosphorylated, (α-1,6)-branched malto-oligosaccharide tail on amylopectin (EC 3.2.1.2)
   enzyme: 1,4-α-D-glucan maltohydrolase, encoded by BAM3 (AT4G17090); located in chloroplast stroma; evidence: PMID 17631522, 18390594, 10652124, 20192737. Note: β-amylase 3 (BAM3 / ct-BMY) is an exohydrolase which hydrolyzes the α-(1->4) glucosidic linkages of starch. It removes maltose units sequentially. BAM3 from Arabidopsis was the first leaf chloroplast β-amylase characterized. BAM3 expressed in E. coli has β-amylase activity [PMID 10652124, 18390594] and bam3 Arabidopsis mutants have reduced β-amylase activity and elevated starch levels [PMID 18390594]. In addition, recombinant BAM3 is imported into the stroma of pea chloroplasts and a GFP-tagged version of BAM3 accumulates in Arabidopsis chloroplasts in vivo [PMID 10652124]. In starch degradation, the presumed substrate for BAM3 is the exposed linear end of an amylopectin chain that has at least 4 glucose units, all of which are unphosphorylated. However, upstream of this exposed linear end there may still be phosphate groups and α-1,6-branch points in the amylopectin [PMID 20192737]. BAM3 may then also act on the long-linear chains of maltose once they have been released from the starch granule by the activity of glucan phosphatase
   follows step 3
6. an exposed unphosphorylated, (α-1,6)-branched malto-oligosaccharide tail on amylopectin + n H2O => amylopectin + n linear malto-oligosaccharide (EC 3.2.1.68)
   enzyme: isoamylase, encoded by ISA3 (AT4G09020); evidence: PMID 16495218. Note: Isoamylase 3 (ISA3) is a debranching enzyme involved in starch degradation in the chloroplasts of Arabidopsis [PMID 16495218, 18815382]. In particular, this enzyme may play a role at the surface of starch granules within the chloroplasts based on the localization of GFP-tagged ISA3 to granule-like chloroplastic structures [PMID 16495218]. The phenotypes associated with isa3 mutant plants further suggest a functional role for this enzyme in starch breakdown in planta, because isa3 mutants have elevated levels of leaf starch and a reduced rate of starch degradtion. In addition, the amylopectin fraction of their starch has a high number of short branches not seen in wild type plants [PMID 16495218].
   follows step 7
7. a linear malto-oligosaccharide + H2O => a linear malto-oligosaccharide + maltose (EC 3.2.1.2)
   enzyme: 1,4-α-D-glucan maltohydrolase, encoded by BAM3 (AT4G17090); located in chloroplast stroma; evidence: PMID 17631522, 18390594, 10652124, 20192737. Note: β-amylase 3 (BAM3 / ct-BMY) is an exohydrolase which hydrolyzes the α-(1->4) glucosidic linkages of starch. It removes maltose units sequentially. BAM3 from Arabidopsis was the first leaf chloroplast β-amylase characterized. BAM3 expressed in E. coli has β-amylase activity [PMID 10652124, 18390594] and bam3 Arabidopsis mutants have reduced β-amylase activity and elevated starch levels [PMID 18390594]. In addition, recombinant BAM3 is imported into the stroma of pea chloroplasts and a GFP-tagged version of BAM3 accumulates in Arabidopsis chloroplasts in vivo [PMID 10652124]. In starch degradation, the presumed substrate for BAM3 is the exposed linear end of an amylopectin chain that has at least 4 glucose units, all of which are unphosphorylated. However, upstream of this exposed linear end there may still be phosphate groups and α-1,6-branch points in the amylopectin [PMID 20192737]. BAM3 may then also act on the long-linear chains of maltose once they have been released from the starch granule by the activity of glucan phosphatase
8. a glucan + maltotriose <=> a glucan + D-glucopyranose (EC 2.4.1.25)
   enzyme: maltotriose α-1,4-glucanotransferase, encoded by DPE1 (AT5G64860); evidence: PMID 11359613. Note: D-enzyme is a 4-alpha-D-glucanotransferase. It transfers maltose units from one 1,4-alpha-D-glucan to another. Malto-oligosaccharides are the preferred substrates in-vitro. The role of D-enzyme was not clear before. The Arabidopsis DPE1 is the first D-enzyme which was shown to be involved in starch degradation. The knockout mutant of Dpe1 accumulated a much higher level of malto-oligosaccharides during the dark period for starch degradation. The role of DPE1 was indicated to create longer malto-oligosaccharides from shorter ones so that the longer ones can become substrates for other starch degradation enzymes such as beta-amylase or starch phosphorylase.
9. an exposed unphosphorylated, unbranched malto-oligosaccharide tail on amylopectin + n H2O => amylopectin + maltose (EC 3.2.1.2)
   enzyme: 1,4-a-D-glucan maltohydrolase, encoded by BAM3 (AT4G17090); located in chloroplast stroma; evidence: PMID 17631522, 18390594, 10652124, 20192737. Note: β-amylase 3 (BAM3 / ct-BMY) is an exohydrolase which hydrolyzes the α-(1->4) glucosidic linkages of starch. It removes maltose units sequentially. BAM3 from Arabidopsis was the first leaf chloroplast β-amylase characterized. BAM3 expressed in E. coli has β-amylase activity [PMID 10652124, 18390594] and bam3 Arabidopsis mutants have reduced β-amylase activity and elevated starch levels [PMID 18390594]. In addition, recombinant BAM3 is imported into the stroma of pea chloroplasts and a GFP-tagged version of BAM3 accumulates in Arabidopsis chloroplasts in vivo [PMID 10652124]. In starch degradation, the presumed substrate for BAM3 is the exposed linear end of an amylopectin chain that has at least 4 glucose units, all of which are unphosphorylated. However, upstream of this exposed linear end there may still be phosphate groups and α-1,6-branch points in the amylopectin [PMID 20192737]. BAM3 may then also act on the long-linear chains of maltose once they have been released from the starch granule by the activity of glucan phosphatase
   follows step 3, 4

Genes (10): SEX1, PWD, AT3G52526, LSF1, SEX4, CT-BMY, ISA3, DPE1, AT5G01260, LSF2

This is the pathway starch degradation II

Identifier: PWY-6724
Pathway class: Glycan Pathways; Starch Degradation
Linked pathways: D-glucose -> to cytosol; maltose -> to cytosol; D-GLUCOSE -> to cytosol -> sucrose biosynthesis I (from photosynthesis)
References: PMID 12508068, 10907795, 9750347, 9761796, 11359613, 12508060, 10652124, 20192737, 17631522, 20018599, 19141707, 14704427, 17018036, 18621947, 15173560

Summary:
Supporting evidence for this pathway in Arabidopsis thaliana col: Enzyme(s) that catalyzes one or more of the key reactions in this pathway were predicted in Arabidopsis thaliana col. Summary from MetaCyc: General Background Plants accumulate and mobilize starch in both photosynthetic tissue (leaves) and non-photosynthetic storage tissues (such as tuber and seed endosperm). In leaves, starch is synthesized during the light period and is degraded during the dark period, as depicted in this pathway. In storage tissues, starch is degraded during tuber sprouting and seed germinating. Except for seed endosperm where starch degradation occurs in an acellular tissue (see starch degradation I), starch degradation generally occurs in the plastids (chloroplast of leaves and amyloplast of tubers) where starch accumulates. Isoforms of the starch degradation enzymes are also found and in many cases abundant in extra-plastidic subcellular locations in leaves and tubers. Their physiological functions are not well understood [PMID 20192737]. About This Pathway In leaves, starch biosynthesis leads to the formation of granules in the chloroplast stroma during the light period and the granules are degraded during the dark period. The starch granules have very complex structures. Starch is composed of two different polyglucan chains, amylopectins and α-amyloses. The amylopectin chains form double helices that are tightly packed in layers of crystalline lamellae. Starch degradation must proceed from the outside of these granules and requires the disruption of the tight association between amylopectin chains [PMID 20192737]. Recent work has helped to reveal multiple enzymes that are involved in making the exterior polyglucan chains on the starch polymers more accessible to hydrolytic degradation. Notably, in Arabidopsis two enzymes, glucan, water dikinase (GWD) [PMID 16914145, 17666166] and phosphoglucan, water dikinase (PWD) [PMID 15686522, 15618411] sequentially catalyze the addition of phosphate to the C6 and then the C3 residues of glucosyl residues in the amylopectin chains to move them from an insoluble to a soluble state [PMID 19325165, 20192737]. The SEX4 glucan phosphatase can help to make these soluble chains better substrates for the hydrolytic activity of β-amylases by removing the phosphates residues [PMID 20192737]. β-amylases such as BAM3 remove maltose units from the α-1,4-linked unbranched chains of the amylopectin. Maltose is then transported out of the chloroplast for inclusion in various cytosolic sugar metabolism pathways [PMID 14704427]. As BAM3 and other chloroplastic β-amylases release maltose from the exposed chains, they eventually encounter branch points introduced by α-1,6-linked glucosyl residues. Glucoses linked in this manner are not substrates for β-amylases so these enzymes cannot act on the exposed chains again until a debranching enzyme, such as isoamylase 3 (ISA3) removes the α-1,6 linkages. Chloroplastic β-amylases can then continue to release maltose units for export. Malto-oligosaccharide chains containing fewer than four glucosyl residues can be acted on by DPE1 or other chloroplastic disproportionating enzymes to release glucose. This glucose can also be transported to the cytosol for use in sugar metabolism [PMID 20192737]. Though it is not depicted in this pathway, Chloroplastic β-amylases enzymes also likey act on any α-1,4-linked-malto-oligosaccharide chains that are free in the stroma that contain at least four glucose residues [PMID 20192737]. In some species, including Chlamydomonas reinhardtii [PMID 17018036]and Oryza sativa (rice) [PMID 18621947], the malto-oligosaccharides may also be broken down to α-D-glucopyranose 1-phosphate by malto-oligosaccharide phosphorylase enzymes (see reaction). Although a chloroplastic enzyme with this activity can be found in Arabidopsis (PHS1), there is no evidence that it actually participates in starch degradation in that species [PMID 15173560]. In general, the potential in planta role of these enzymes in starch degradation remains a matter of on-going debate and investigation [PMID 20192737].
